MNXR167679: reaction in the MetaNetX namespace

Reaction: (9Z,12Z)-hexadecadienoyl-CoA + A + 2 H2O = AH2 + (9Z)-hexadecenoyl-CoA + O2
Not balanced or not checked.
Compounds:
- (9Z,12Z)-hexadecadienoyl-CoA (MNXM10467; chebi:76552), C37H58N7O17P3S, charge -4, SMILES CCC/C=C\C/C=C\CCCCCCCC(=O)SCCNC(=O)CCNC(=O)[C@H](O)C(C)(C)COP(=O)([O-])OP(=O)([O-])OC[C@H]1O[C@@H](N2C=NC3=C2N=CN=C3N)[C@H](O)[C@@H]1OP(=O)([O-])[O-]
- A (MNXM35; chebi:13193), H4*, charge 0, SMILES [H][*]([H])([H])[H]
- H2O (WATER; mnx:WATER), H2O, charge 0, SMILES [H]O[H]
- AH2 (MNXM1105763; chebi:17499), H4*, charge 0, SMILES [H][*]([H])([H])[H]
- (9Z)-hexadecenoyl-CoA (MNXM1364251; chebi:61540), C37H60N7O17P3S, charge -4, SMILES CCCCCC/C=C\CCCCCCCC(=O)SCCNC(=O)CCNC(=O)[C@H](O)C(C)(C)COP(=O)([O-])OP(=O)([O-])OC[C@H]1O[C@@H](N2C=NC3=C2N=CN=C3N)[C@H](O)[C@@H]1OP(=O)([O-])[O-]
- O2 (MNXM735438; chebi:15379), O2, charge 0, SMILES O=O

The same reaction in each source database:
- Rhea 39671: (9Z)-hexadecenoyl-CoA + AH2 + O2 = (9Z,12Z)-hexadecadienoyl-CoA + A + 2 H2O
